CACY homodimer  complex (Protein S100-A6, S100A6, UniProt P06703)

Organism: Homo sapiens

Function:
May function as calcium sensor and modulator, contributing to cellular calcium signaling. May function by interacting with other proteins, such as TPR-containing proteins, and indirectly play a role in many physiological processes such as the reorganization of the actin cytoskeleton and in cell motility. Binds 2 calcium ions. Calcium binding is cooperative.